RHEA:81899: mogroside II-A + UDP-alpha-D-glucose = mogroside IIIE + UDP + H(+)

Left side:
- mogroside II-A [mogroside IIA]: CHEBI:229960; formula C42H72O14, charge 0; SMILES C[C@H](CC[C@@H](O[C@@H]1O[C@H](CO)[C@@H](O)[C@H](O)[C@H]1O[C@@H]1O[C@H](CO)[C@@H](O)[C@H](O)[C@H]1O)C(C)(C)O)[C@H]1CC[C@@]2(C)[C@@H]3CC=C4[C@@H](CC[C@H](O)C4(C)C)[C@]3(C)[C@H](O)C[C@]12C
- UDP-alpha-D-glucose [UDP-α-D-glucose(2−)]: CHEBI:58885; formula C15H22N2O17P2, charge -2; SMILES O=c1ccn([C@@H]2O[C@H](COP(=O)([O-])OP(=O)([O-])O[C@H]3O[C@H](CO)[C@@H](O)[C@H](O)[C@H]3O)[C@@H](O)[C@H]2O)c(=O)[nH]1
Right side:
- mogroside IIIE: CHEBI:232044; formula C48H82O19, charge 0; SMILES C[C@H](CC[C@@H](O[C@@H]1O[C@H](CO)[C@@H](O)[C@H](O)[C@H]1O[C@@H]1O[C@H](CO)[C@@H](O)[C@H](O)[C@H]1O)C(C)(C)O)[C@H]1CC[C@@]2(C)[C@@H]3CC=C4[C@@H](CC[C@H](O[C@@H]5O[C@H](CO)[C@@H](O)[C@H](O)[C@H]5O)C4(C)C)[C@]3(C)[C@H](O)C[C@]12C
- UDP [UDP(3−)]: CHEBI:58223; formula C9H11N2O12P2, charge -3; SMILES O=c1ccn([C@@H]2O[C@H](COP(=O)([O-])OP(=O)([O-])[O-])[C@@H](O)[C@H]2O)c(=O)[nH]1
- H(+) [hydron]: CHEBI:15378; formula H, charge 1; SMILES [H+]
Reaction SMILES (left to right): [H][C@@]12CC=C3C(C)(C)[C@@H](O)CC[C@@]3([H])[C@]1(C)[C@H](O)C[C@@]1(C)[C@@]2(C)CC[C@]1([H])[C@H](C)CC[C@@H](O[C@@H]1O[C@H](CO)[C@@H](O)[C@H](O)[C@H]1O[C@@H]1O[C@H](CO)[C@@H](O)[C@H](O)[C@H]1O)C(C)(C)O.O=C1C=CN([C@@H]2O[C@H](COP(=O)([O-])OP(=O)([O-])O[C@H]3O[C@H](CO)[C@@H](O)[C@H](O)[C@H]3O)[C@@H](O)[C@H]2O)C(=O)N1>>[H][C@@]12CC=C3C(C)(C)[C@@H](O[C@@H]4O[C@H](CO)[C@@H](O)[C@H](O)[C@H]4O)CC[C@@]3([H])[C@]1(C)[C@H](O)C[C@@]1(C)[C@@]2(C)CC[C@]1([H])[C@H](C)CC[C@@H](O[C@@H]1O[C@H](CO)[C@@H](O)[C@H](O)[C@H]1O[C@@H]1O[C@H](CO)[C@@H](O)[C@H](O)[C@H]1O)C(C)(C)O.O=C1C=CN([C@@H]2O[C@H](COP(=O)([O-])OP(=O)([O-])[O-])[C@@H](O)[C@H]2O)C(=O)N1.[H+]
Status: approved, chemically balanced.

Enzymes curated in Swiss-Prot (4 proteins, 1 organisms):
- Siraitia grosvenorii (Monk's fruit) (Momordica grosvenorii): UGT720-269-1, Mogroside I-A1 synthase (P0DO66; physiological direction left-to-right; experimental; PMID:27821754); UGT720-269-4, Mogroside I-E synthase (P0DO73; physiological direction left-to-right; experimental; PMID:27821754); UGT74-345-2, Mogroside I-E synthase (P0DO74; physiological direction left-to-right; experimental; PMID:27821754); UGT75-281-2, Mogroside I-E synthase (P0DO75; physiological direction left-to-right; experimental; PMID:27821754)

Literature: PMID:27821754
